Androgen receptor agonism leading to reproductive dysfunction (in repeat-spawning fish)
Adverse outcome pathway 23, AOP-Wiki. Short name: Androgen receptor agonism leading to reproductive dysfunction
OECD status: WPHA/WNT Endorsed

Abstract:
This adverse outcome pathway details the linkage between binding and activation of androgen receptor as a nuclear transcription factor in females and reproductive dysfunction as evidenced through reductions cumulative fecundity and spawning in repeat-spawning fish species. Androgen receptor mediated activities are one of the major activities of concern to endocrine disruptor screening programs worldwide. Cumulative fecundity is the most apical endpoint considered in the OECD 229 Fish Short Term Reproduction Assay. The OECD 229 assay serves as screening assay for endocrine disruption and associated reproductive impairment (OECD 2012). Cumulative fecundity is one of several variables known to be of demographic significance in forecasting fish population trends. Therefore, this AOP has utility in supporting the application of measures of androgen receptor binding and activation as a nuclear transcription factor as a means to identify chemicals with known potential to adversely affect fish populations. At present this AOP is largely supported by evidence conducted with small laboratory model fish species such as Pimephales promelas, Oryzias latipes, and Fundulus heteroclitus. While many aspects of the biology underlying this AOP are largely conserved across vertebrates, particularly oviparous vertebrates, the relevance of this AOP to vertebrate classes other than fish as well as to fish species employing different reproductive strategies has not been established at this time. Thus, caution should be used in applying this AOP beyond a fairly narrow range of fish species with life cycles similar to that of the three species noted above.

Events in order:
1. Molecular initiating event: Agonism, Androgen receptor [molecular level]
2. Key event: Reduction, Gonadotropins, circulating concentrations [organ level]
3. Key event: Reduction, Testosterone synthesis by ovarian theca cells [cellular level]
4. Key event: Reduction, 17beta-estradiol synthesis by ovarian granulosa cells [cellular level]
5. Key event: Reduction, Plasma 17beta-estradiol concentrations [organ level]
6. Key event: Reduction, Vitellogenin synthesis in liver [tissue level]
7. Key event: Reduction, Plasma vitellogenin concentrations [organ level]
8. Key event: Reduction, Vitellogenin accumulation into oocytes and oocyte growth/development [cellular level]
9. Key event: Reduction, Cumulative fecundity and spawning [individual level]
10. Adverse outcome: Decrease, Population growth rate [population level]

Causal links:
- Agonism, Androgen receptor -> Reduction, Gonadotropins, circulating concentrations (adjacent, evidence low, quantitative understanding low)
- Reduction, Gonadotropins, circulating concentrations -> Reduction, Testosterone synthesis by ovarian theca cells (adjacent, evidence high, quantitative understanding low)
- Reduction, Testosterone synthesis by ovarian theca cells -> Reduction, 17beta-estradiol synthesis by ovarian granulosa cells (adjacent, evidence high, quantitative understanding low)
- Reduction, 17beta-estradiol synthesis by ovarian granulosa cells -> Reduction, Plasma 17beta-estradiol concentrations (adjacent, evidence high, quantitative understanding low)
- Reduction, Plasma 17beta-estradiol concentrations -> Reduction, Vitellogenin synthesis in liver (adjacent, evidence high, quantitative understanding moderate)
- Reduction, Vitellogenin synthesis in liver -> Reduction, Plasma vitellogenin concentrations (adjacent, evidence high, quantitative understanding moderate)
- Reduction, Plasma vitellogenin concentrations -> Reduction, Vitellogenin accumulation into oocytes and oocyte growth/development (adjacent, evidence moderate, quantitative understanding low)
- Reduction, Vitellogenin accumulation into oocytes and oocyte growth/development -> Reduction, Cumulative fecundity and spawning (adjacent, evidence moderate, quantitative understanding moderate)
- Reduction, Cumulative fecundity and spawning -> Decrease, Population growth rate (adjacent, evidence moderate, quantitative understanding moderate)
- Agonism, Androgen receptor -> Reduction, Testosterone synthesis by ovarian theca cells (non-adjacent, evidence moderate, quantitative understanding low)
- Agonism, Androgen receptor -> Reduction, 17beta-estradiol synthesis by ovarian granulosa cells (non-adjacent, evidence moderate, quantitative understanding low)
- Agonism, Androgen receptor -> Reduction, Vitellogenin synthesis in liver (non-adjacent, evidence high, quantitative understanding low)
- Reduction, Plasma 17beta-estradiol concentrations -> Reduction, Plasma vitellogenin concentrations (non-adjacent, evidence high, quantitative understanding moderate)

Prototypical stressors: 17beta-Trenbolone (CAS 10161-33-8)

Taxa (evidence): Pimephales promelas
Life stages: Adult, reproductively mature
Sex: Female

Background:
No additional background

Evidence for chemical initiation (Agonism, Androgen receptor):
Characterization of chemical properties: Androgen receptor binding chemicals can be grouped into two broad structural domains, steroidal and non-steroidal (Yin et al. 2003). Steroidal androgens consist primarily of testosterone and its derivatives (Yin et al. 2003). Many of the non-steroidal AR binding chemicals studied are derivatives of well known non-steroidal AR antagonists like bicalutamide, hydroxyflutamide, and nilutamide (Yin et al. 2003). Nonetheless, a number of QSARs and SARs that consider AR binding of both these pharmaceutical agents as well as environmental chemicals have been developed (Waller et al. 1996; Serafimova et al. 2002; Todorov et al. 2011; Hong et al. 2003; Bohl et al. 2004). However, it has been shown that very minor structural differences can dramatically impact function as either an agonist or antagonist (Yin et al. 2003; Bohl et al. 2004; Norris et al. 2009), making it difficult at present to predict agonist versus antagonist activity based on chemical structure alone.
In vivo considerations: A variety of steroidal androgens can be converted to estrogens in vitro through the action of cytochrome P450 19 (aromatase). Structures subject to aromatization may behave in vivo as estrogens despite exhibiting potent androgen receptor agonism in vitro.

Regulatory relevance (Decrease, Population growth rate):
Maintenance of sustainable fish and wildlife populations (i.e., adequate to ensure long-term delivery of valued ecosystem services) is a widely accepted regulatory goal upon which risk assessments and risk management decisions are based.

Overall assessment:
Annex 1 Table, Assessment of the relative level of confidence in the overall AOP based on rank ordered weight of evidence elements is attached in PDF format.

Domain of applicability:
Domain(s) of Applicability
Chemical: This AOP applies to non-aromatizable androgens. Compounds which can bind the AR in vitro, but are converted to high potency estrogens in vivo through aromatization do not produce the profile of effects described in the present AOP (e.g., methyltestosterone [Ankley et al. 2001; Pawlowski et al. 2004]; androstenedione [OECD 2007]).
Sex: The AOP applies to females only.
Life stages: The relevant life stages for this AOP are reproductively mature adults. This AOP does not apply to adult stages that lack a sexually mature ovary, for example as a result of seasonal or environmentally-induced gonadal senescence (i.e., through control of temperature, photo-period, etc. in a laboratory setting).
Taxonomic: At present, the assumed taxonomic applicability domain of this AOP is iteroparous teleost fish species.
- However, to date the majority of toxicological data on which this AOP is based has been limited to several small fish species, fathead minnow (Pimephales promelas), Japanese medaka (Oryzias latipes), and mummichog (Fundulus heteroclitus) with asynchronous oocyte development and a repeat spawning reproductive strategy.
- Species dependent differences in endocrine feedback responses, likely associated with different reproductive strategies, have been reported. Thus, the applicability domain may prove more restricted than currently assumed. In particular, the applicability to fish species with synchronous or group synchronous oocyte development patterns (see Wallace and Selman 1981) is unclear.
- European eel may be an exception to the generalizability of the negative feedback response to a non-aromatizable xenoandrogen (Huang et al. 1997).
- Reductions in plasma VTG concentrations and/or hepatic VTG mRNA abundance in females following exposure to 17β-trenbolone has been observed in Pimephales promelas, Oryzias latipes, Danio rerio, (Seki et al. 2006), Cyprinodon variegatus (Hemmer et al. 2008), Gambusia holbrooki and Gambusia affinis (Brockmeier et al. 2013)
[Assessment provided by Ioanna Katsiadaki - reviewer]: This is restricted clearly to female fish only as adversity is linked to reduced oestrogen synthesis (via reduced androgen synthesis); it is also limited to fully reproductive mature fish (not fish entering puberty or juvenile fish) and importantly is limited to fish that once they reach sexual maturity they spawn constantly. The latter is a reproductive strategy employed by fish that tend to occupy tropical areas (around the equator). Unfortunately most fish species have different reproductive strategies (annual life cycle) hence the level of gonadotropin expression (and consequently steroid production) is regulated by photoperiodic and temperature changes throughout the year. Even if a negative feedback mechanism operates in all of these species and in all life stages (which is certainly not the case) we still need to establish what is the relative strength of the AR agonist induced negative feedback to the environment-induced stimulation of gonadotropins! This link has never been studied and is critical if we really mean to protect wildlife.

Essentiality of the key events:
- In general, few studies have directly addressed the essentiality of the proposed sequence of key events.
- Ekman et al. 2011 provide evidence that in fathead minnow, cessation of trenbolone exposure resulted in recovery of plasma E2 and VTG concentrations which were depressed by continuous exposure to 17beta trenbolone. This provides some support for the essentiality of these two key events.
- Essentiality of the proposed negative feedback key event is supported by experimental work that evaluated the ability of AR agonists to reduce T or E2 production in vitro. There are no known reports of 17β-trenbolone directly inhibiting steroid biosynthesis. When tested in an in vitro steroidogenesis assay using H295R adrenal carcinoma cells, trenbolone caused a concentration-dependent increase in estradiol production, as opposed to any reductions in steroid hormone concentrations, an effect that was concurrent with increased transcription of CYP19 (aromatase) in the cell line (Gracia et al. 2007).

Weight of evidence:
Biological Plausibility
- The biochemistry of steroidogenesis and the predominant role of the gonad in synthesis of the sex steroids are well established.
- Similarly, the role of E2 as the major regulator of hepatic vitellogenin production is widely documented in the literature.
- The direct link between reduced VTG concentrations in the plasma and reduced uptake into oocytes is highly plausible, as the plasma is the primary source of the VTG.
- The direct connection between reduced VTG uptake and impaired spawning/reduced cumulative fecundity is more tentative. It is not clear, for instance whether impaired VTG uptake limits oocyte growth and failure to reach a critical size in turn impairs physical or inter-cellular signaling processes that promote release of the oocyte from the surrounding follicles. In at least one experiment, oocytes with similar size to vitellogenic oocytes, but lacking histological staining characteristic of vitellogenic oocytes was observed (R. Johnson, personal communication). At present, the link between reductions in circulating VTG concentrations and reduced cumulative fecundity are best supported by the correlation between those endpoints across multiple experiments, including those that impact VTG via other molecular initiating events (Miller et al. 2007).
- At present, negative feedback is the most biologically plausible explanation for the reductions in ex vivo T and E2 production following exposure to 17β-trenbolone.There are no known reports of 17β-trenbolone directly inhibiting steroid biosynthesis. When tested in an in vitro steroidogenesis assay using H295R adrenal carcinoma cells, trenbolone caused a concentration-dependent increase in estradiol production, as opposed to any reductions in steroid hormone concentrations, an effect that was concurrent with increased transcription of CYP19 (aromatase) in the cell line (Gracia et al. 2007). Given the lack of any established direct effect on steroidogenic enzyme activity, negative feedback is currently the most likely explanation for the consistent effects observed in vivo. That said, many uncertainties regarding the exact mechanisms through which an exogenous, non-aromatizable, AR agonist elicits negative feedback remain.
Concordance of dose-response relationships: See Concordance Table (available in Excel and PDF format)
There are a limited number of studies in which multiple key events were considered in the same study following exposure to known, non-aromatizable, AR agonists. These were considered the most useful for evaluating the concordance of dose-response relationships. In general, effects on downstream key events occurred at concentrations equal to or greater than those at which upstream events occurred. For exposures to 17b-trenbolone, key events related to steroid production and circulating estradiol and vitellogenin concentrations were impacted at the same dose at which effects on cumulative fecundity were observed. Effects on vitellogenin transcription were only observed at greater concentrations, but data for comparable species and dose ranges were unavailable at present. For two other AR agonists tested in fish, available studies examined a single time-point only. Consequently, it was unclear whether lower effect concentrations for certain downstream KEs, relative to upstream were due to a lack of dose-response concordance, or due to decreased sensitivity of the upstream later in the exposure time-course.
While not directly addressing dose-response concordance, the dependence of the key events on the concentration of the androgen agonist has been established for all key events starting at and down-stream of reduced T synthesis. However, to date we are not aware of any studies that have established a concentration-response relationship between exposure to non-endogenous AR agonists (e.g., xenobiotics, pharmaceuticals) and circulating gonadotropin concentrations in fish or other vertebrates.
- Exposure of female fathead minnows to the AR agonist 17β-trenbolone for 21 d caused concentration-dependent reductions in circulating T, E2, and VTG concentrations over a range from 0.005 to 0.5 μg/L. The concentration response for all three variables had a “U”-shaped concentration response curve which may indicate concentration-dependent differences in the feedback response and/or compensatory processes. Histological evidence of reduced VTG uptake and reduced gonad stage were evident, although the concentration-response of histological effects was not determined. Despite the “U”-shaped concentration-response at the biochemical level, concentration-dependent reductions in cumulative fecundity were observed (Ankley et al. 2003). Effective concentrations were consistent with those causing phenotypic masculinization in female fish.
- Jensen et al. (2006) also demonstrated concentration-dependent reductions in circulating T, E2, and VTG following 21 d of in vivo exposure to 17α-trenbolone (Jensen et al. 2006).
- In a time-course experiment in which female fathead minnows were exposed to to 33 or 472 ng 17β-trenbolone/L ex vivo T, ex vivo E2, plasma E2, and plasma VTG all showed concentration-dependent reductions that were consistent with the AOP (Ekman et al. 2011).
- Exposure of female fathead minnows to spironolactone, a pharmaceutical that binds the fathead minnow AR, for 21 d caused concentration-dependent reductions in cumulative fecundity, plasma VTG and VTG mRNA expression, and plasma E2 concentrations. The frequency and severity of females with decreased yolk accumulation, and increased oocyte atresia was concentration-dependent. The chemical also induced phenotypic masculinization in female fish. (Lalone et al. 2013).
- Exposure of female medaka to spironolactone caused concentration-dependent reductions in cumulative fecundity and VTG mRNA expression (impacts on steroid hormone concentrations were not measured). Spironolactone also caused phenotypic masculinization of female medaka (Lalone et al. 2013).
Temporal concordance among the key events and adverse effect: Temporal concordance between activation of the AR as a nuclear transcription factor and onset of a negative feedback response resulting in decreased gonadotropin secretion has not been established. Temporal concordance of the key events starting with reduced T biosynthesis and proceeding through reductions in plasma vitellogenin has been established (Concordance Table). Temporal concordance beyond the key event of reductions in plasma vitellogenin has not been established, in large part due to disconnect in the time-scales over which the events can be measured. For example, most small fish used in reproductive toxicity testing can spawn anywhere from once daily to several days per week. Given the variability in daily spawning rates, it is neither practical nor effective to evaluate cumulative fecundity at a time scale shorter than roughly a week. Since the impacts at lower levels of biological organization can be detected within hours of exposure, lack of impact on cumulative fecundity before the other key events are impacted cannot be effectively measured. Overall, among those key events whose temporal concordance can reasonably be evaluated based on currently available data, the temporal profile observed is consistent with the AOP.
Consistency: We are aware of no cases where the pattern of key events described was observed without also observing a significant impact on cumulative fecundity. Due to variability in the cumulative fecundity endpoint and potential compensatory responses ((Villeneuve et al. 2009; Villeneuve et al. 2013; Ankley et al. 2009b; Zhang et al. 2008; Ekman et al. 2012), the cumulative fecundity endpoint can be less sensitive than key events measured at lower levels of biological organization. Nonetheless, the occurrence of the final adverse outcome when the other key events are observed is very consistent. The final adverse effect is not specific to this AOP. Many of the key events included in this AOP overlap with AOPs linking other molecular initiating events to reproductive dysfunction in small fish.
- In general, there is a consistent body of evidence linking exposure to an AR agonist to decreased T synthesis, E2 synthesis, circulating E2 and VTG concentrations, and cumulative fecundity in female fish. For example, the association between 17β-trenbolone exposure and reduced vitellogenin concentrations in females has been replicated in over a dozen independent experiments (Ekman et al. 2011; Ankley et al. 2003; Jensen et al. 2006; Ankley et al. 2010; Hemmer et al. 2008; Seki et al. 2006; Brockmeier et al. 2013). However, relatively few exogenous, non-aromatizable, AR agonists have been tested. Other than recent work with spironolactone (Lalone et al. 2013), we are not aware of the profile of responses being demonstrated for other AR agonists.
Uncertainties, inconsistencies, and data gaps: There are three major areas of uncertainty and data gaps in the current AOP:
- First, there remains considerable uncertainty as to the specific mechanism(s) through which AR agonism elicits a negative feedback response at the level of the hypothalamus and/or pituitary. There is also a substantial data gap relative to establishing that exposure to an AR agonist like 17β-trenbolone causes concentration-dependent reductions in circulating gonadotropins. That uncertainty is amplified further by the variation in feedback control along the endocrine axis for fish species employing different reproductive strategies. For example, gonadotropin regulation may be very different in species with synchronous oocyte maturation and annual or once per life-time reproductive strategies. Thus, there are considerable uncertainties related to the taxonomic relevance of this AOP to a broader range of fish species or other vertebrates.
- The second major uncertainty in this AOP relates to whether there is a direct biological linkage between impaired VTG uptake into oocytes and impaired spawning/reduced cumulative fecundity. Plausible biological connections have been hypothesized, but have not yet been tested experimentally.
- A third uncertainty pertains to the chemical domain of applicability. In vivo, a number of chemicals that are detected as androgens in in vitro screening assays such as receptor binding assays or ligand-activated transcriptional assay can be aromatized to functional estrogens. Thus, in vivo such compounds may produce a profile of effects more consistent with estrogen receptor activation than AR activation or may produced mixed effects characteristic of either estrogen or androgen exposures (e.g., Pawlowski et al. 2004; Hornung et al. 2004). Examples of such aromatizable androgens include, testosterone, methyltestosterone, and androstenedione. Consequently, caution is warranted in applying this AOP based on in vitro screening data alone, without consideration for possible conversion to estrogens.

Quantitative considerations:
Assessment of quantitative understanding of the AOP: At present, the quantitative understanding of the AOP is insufficient to directly link a measure of chemical potency as an AR agonist (e.g., as measured in a transcriptional activation assay) to a predicted effect concentration at the level of cumulative fecundity. However, a number of mechanistic and statistical models are sufficiently developed to facilitate predictions of cumulative outcomes based on intermediate key event measurements such as circulating vitellogenin concentrations. Because the current models were developed based on a fairly limited range of model compounds and species, the general applicability and degree of accuracy and precision in the model-derived predictions remains uncertain.

Potential applications:
optional

References:
- Amano M, Iigo M, Ikuta K, Kitamura S, Yamada H, Yamamori K. 2000. Roles of melatonin in gonadal maturation of underyearling precocious male masu salmon. General and comparative endocrinology 120(2): 190-197.
- Ankley GT, Bencic D, Cavallin JE, Jensen KM, Kahl MD, Makynen EA, et al. 2009. Dynamic nature of alterations in the endocrine system of fathead minnows exposed to the fungicide prochloraz. Toxicol Sci 112(2): 344-353.
- Ankley GT, Cavallin JE, Durhan EJ, Jensen KM, Kahl MD, Makynen EA, et al. 2012. A time-course analysis of effects of the steroidogenesis inhibitor ketoconazole on components of the hypothalamic-pituitary-gonadal axis of fathead minnows. Aquatic toxicology 114-115: 88-95.
- Ankley GT, Jensen KM, Durhan EJ, Makynen EA, Butterworth BC, Kahl MD, et al. 2005. Effects of two fungicides with multiple modes of action on reproductive endocrine function in the fathead minnow (Pimephales promelas). Toxicol Sci 86(2): 300-308.
- Ankley GT, Jensen KM, Kahl MD, Durhan EJ, Makynen EA, Cavallin JE, et al. 2010. Use of chemical mixtures to differentiate mechanisms of endocrine action in a small fish model. Aquatic toxicology 99(3): 389-396.
- Ankley GT, Jensen KM, Kahl MD, Korte JJ, Makynen EA. 2001. Description and evaluation of a short-term reproduction test with the fathead minnow (Pimephales promelas). Environ Toxicol Chem 20:1276-1290.
- Ankley GT, Jensen KM, Kahl MD, Makynen EA, Blake LS, Greene KJ, et al. 2007. Ketoconazole in the fathead minnow (Pimephales promelas): reproductive toxicity and biological compensation. Environ Toxicol Chem 26(6): 1214-1223.
- Ankley GT, Jensen KM, Makynen EA, Kahl MD, Korte JJ, Hornung MW, et al. 2003. Effects of the androgenic growth promoter 17-b-trenbolone on fecundity and reproductive endocrinology of the fathead minnow. Environmental Toxicology and Chemistry 22(6): 1350-1360.
- Ankley GT, Kahl MD, Jensen KM, Hornung MW, Korte JJ, Makynen EA, et al. 2002. Evaluation of the aromatase inhibitor fadrozole in a short-term reproduction assay with the fathead minnow (Pimephales promelas). Toxicological Sciences 67: 121-130.
- Ankley GT, Miller DH, Jensen KM, Villeneuve DL, Martinovic D. 2008. Relationship of plasma sex steroid concentrations in female fathead minnows to reproductive success and population status. Aquatic toxicology 88(1): 69-74.
- Araki N, Ohno K, Nakai M, Takeyoshi M, Iida M. 2005. Screening for androgen receptor activities in 253 industrial chemicals by in vitro reporter gene assays using AR-EcoScreen cells. Toxicology in vitro : an international journal published in association with BIBRA 19(6): 831-842.
- Arukwe A, Goksøyr A. 2003. Eggshell and egg yolk proteins in fish: hepatic proteins for the next generation: oogenetic, population, and evolutionary implications of endocrine disruption. Comparative Hepatology 2(4): 1-21.
- Baker ME. 1997. Steroid receptor phylogeny and vertebrate origins. Molecular and cellular endocrinology 135(2): 101-107.
- Baker ME. 2011. Origin and diversification of steroids: co-evolution of enzymes and nuclear receptors. Molecular and cellular endocrinology 334(1-2): 14-20.
- Benninghoff AD, Thomas P. 2006. Gonadotropin regulation of testosterone production by primary cultured theca and granulosa cells of Atlantic croaker: I. Novel role of CaMKs and interactions between calcium- and adenylyl cyclase-dependent pathways. General and comparative endocrinology 147(3): 276-287.
- Biales AD, Bencic DC, Lazorchak JL, Lattier DL. 2007. A quantitative real-time polymerase chain reaction method for the analysis of vitellogenin transcripts in model and nonmodel fish species. Environ Toxicol Chem 26(12): 2679-2686.
- Bohl CE, Chang C, Mohler ML, Chen J, Miller DD, Swaan PW, et al. 2004. A ligand-based approach to identify quantitative structure-activity relationships for the androgen receptor. Journal of medicinal chemistry 47(15): 3765-3776.
- Bowman CJ, Kroll KJ, Hemmer MJ, Folmar LC, Denslow ND. 2000. Estrogen-induced vitellogenin mRNA and protein in sheepshead minnow (Cyprinodon variegatus). General and comparative endocrinology 120(3): 300-313.
- Breen MS, Villeneuve DL, Breen M, Ankley GT, Conolly RB. 2007. Mechanistic computational model of ovarian steroidogenesis to predict biochemical responses to endocrine active compounds. Annals of biomedical engineering 35(6): 970-981.
- Brockmeier EK, Ogino Y, Iguchi T, Barber DS, Denslow ND. 2013. Effects of 17beta-trenbolone on Eastern and Western mosquitofish (Gambusia holbrooki and G. affinis) anal fin growth and gene expression patterns. Aquatic toxicology 128-129: 163-170.
- Campbell BK, Baird DT, Webb R. 1998. Effects of dose of LH on androgen production and luteinization of ovine theca cells cultured in a serum-free system. Journal of reproduction and fertility 112(1): 69-77.
- Centenera MM, Harris JM, Tilley WD, Butler LM. 2008. The contribution of different androgen receptor domains to receptor dimerization and signaling. Molecular endocrinology 22(11): 2373-2382.
- Cheng GF, Yuen CW, Ge W. 2007. Evidence for the existence of a local activin follistatin negative feedback loop in the goldfish pituitary and its regulation by activin and gonadal steroids. The Journal of endocrinology 195(3): 373-384.
- Claessens F, Denayer S, Van Tilborgh N, Kerkhofs S, Helsen C, Haelens A. 2008. Diverse roles of androgen receptor (AR) domains in AR-mediated signaling. Nuclear receptor signaling 6: e008.
- Cutress ML, Whitaker HC, Mills IG, Stewart M, Neal DE. 2008. Structural basis for the nuclear import of the human androgen receptor. Journal of cell science 121(Pt 7): 957-968.
- Eick GN, Thornton JW. 2011. Evolution of steroid receptors from an estrogen-sensitive ancestral receptor. Molecular and cellular endocrinology 334(1-2): 31-38.
- Ekman DR, Hartig PC, Cardon M, Skelton DM, Teng Q, Durhan EJ, et al. 2012. Metabolite profiling and a transcriptional activation assay provide direct evidence of androgen receptor antagonism by bisphenol A in fish. Environmental science & technology 46(17): 9673-9680.
- Ekman DR, Villeneuve DL, Teng Q, Ralston-Hooper KJ, Martinovic-Weigelt D, Kahl MD, et al. 2011. Use of gene expression, biochemical and metabolite profiles to enhance exposure and effects assessment of the model androgen 17beta-trenbolone in fish. Environmental toxicology and chemistry / SETAC 30(2): 319-329.
- Eppig JJ. 1994. Further reflections on culture systems for the growth of oocytes in vitro. Human reproduction 9(6): 974-976.
- Genovese G, Regueira M, Piazza Y, Towle DW, Maggese MC, Lo Nostro F. 2012. Time-course recovery of estrogen-responsive genes of a cichlid fish exposed to waterborne octylphenol. Aquatic toxicology 114-115: 1-13.
- Gopurappilly R, Ogawa S, Parhar IS. 2013. Functional significance of GnRH and kisspeptin, and their cognate receptors in teleost reproduction. Frontiers in endocrinology 4: 24.
- Govoroun M, Chyb J, Breton B. 1998. Immunological cross-reactivity between rainbow trout GTH I and GTH II and their alpha and beta subunits: application to the development of specific radioimmunoassays. General and comparative endocrinology 111(1): 28-37.
- Gracia T, Hilscherova K, Jones PD, Newsted JL, Higley EB, Zhang X, et al. 2007. Modulation of steroidogenic gene expression and hormone production of H295R cells by pharmaceuticals and other environmentally active compounds. Toxicology and applied pharmacology 225(2): 142-153.
- Habibi HR, Huggard DL. 1998. Testosterone regulation of gonadotropin production in goldfish. Comparative biochemistry and physiology Part C, Pharmacology, toxicology & endocrinology 119(3): 339-344.
- Havelock JC, Rainey WE, Carr BR. 2004. Ovarian granulosa cell lines. Molecular and cellular endocrinology 228(1-2): 67-78.
- Heemers HV, Tindall DJ. 2007. Androgen receptor (AR) coregulators: a diversity of functions converging on and regulating the AR transcriptional complex. Endocrine reviews 28(7): 778-808.
- Hemmer MJ, Cripe GM, Hemmer BL, Goodman LR, Salinas KA, Fournie JW, et al. 2008. Comparison of estrogen-responsive plasma protein biomarkers and reproductive endpoints in sheepshead minnows exposed to 17beta-trenbolone. Aquatic toxicology 88(2): 128-136.
- Hong H, Fang H, Xie Q, Perkins R, Sheehan DM, Tong W. 2003. Comparative molecular field analysis (CoMFA) model using a large diverse set of natural, synthetic and environmental chemicals for binding to the androgen receptor. SAR and QSAR in environmental research 14(5-6): 373-388.
- Hornung MW, Jensen KM, Korte JJ, Kahl MD, Durhan EJ, Denny JS, Henry TR, Ankley GT. 2004. Mechanistic basis for estrogenic effects in fathead minnow (Pimephales promelas) following exposure to the androgen 17alpha-methyltestosterone: conversion of 17alpha-methytestosterone to 17alpha-methylestradiol. 66: 15-23.
- Iguchi T, Irie F, Urushitani H, Tooi O, Kawashima Y, Roberts M, et al. 2006. Availability of in vitro vitellogenin assay for screening of estrogenic and anti-estrogenic activities of environmental chemicals. Environ Sci 13(3): 161-183.
- Jamnongjit M, Hammes SR. 2005. Oocyte maturation: the coming of age of a germ cell. Seminars in reproductive medicine 23(3): 234-241.
- Jensen K, Korte J, Kahl M, Pasha M, Ankley G. 2001. Aspects of basic reproductive biology and endocrinology in the fathead minnow (Pimephales promelas). Comparative Biochemistry and Physiology Part C 128: 127-141.
- Jensen KM, Makynen EA, Kahl MD, Ankley GT. 2006. Effects of the feedlot contaminant 17alpha-trenbolone on reproductive endocrinology of the fathead minnow. Environmental science & technology 40(9): 3112-3117.
- Jolly C, Katsiadaki I, Le Belle N, Mayer I, Dufour S. 2006. Development of a stickleback kidney cell culture assay for the screening of androgenic and anti-androgenic endocrine disrupters. Aquatic toxicology 79(2): 158-166.
- Kah O, Pontet A, Nunez Rodriguez J, Calas A, Breton B. 1989. Development of an enzyme-linked immunosorbent assay for goldfish gonadotropin. Biology of reproduction 41(1): 68-73.
- Kim TS, Yoon CY, Jung KK, Kim SS, Kang IH, Baek JH, et al. 2010. In vitro study of Organization for Economic Co-operation and Development (OECD) endocrine disruptor screening and testing methods- establishment of a recombinant rat androgen receptor (rrAR) binding assay. The Journal of toxicological sciences 35(2): 239-243.
- Korte JJ, Kahl MD, Jensen KM, Mumtaz SP, Parks LG, LeBlanc GA, et al. 2000. Fathead minnow vitellogenin: complementary DNA sequence and messenger RNA and protein expression after 17B-estradiol treatment. Environmental Toxicology and Chemistry 19(4): 972-981.
- Lalone CA, Villeneuve DL, Cavallin JE, Kahl MD, Durhan EJ, Makynen EA, et al. 2013. Cross species sensitivity to a novel androgen receptor agonist of environmental concern, spironolactone. Environ. Toxicol. Chem. 32: 2528-2541.
- Leino R, Jensen K, Ankley G. 2005. Gonadal histology and characteristic histopathology associated with endocrine disruption in the adult fathead minnow. Environmental Toxicology and Pharmacology 19: 85-98.
- Levavi-Sivan B, Bogerd J, Mananos EL, Gomez A, Lareyre JJ. 2010. Perspectives on fish gonadotropins and their receptors. General and comparative endocrinology 165(3): 412-437.
- Li Z, Kroll KJ, Jensen KM, Villeneuve DL, Ankley GT, Brian JV, et al. 2011a. A computational model of the hypothalamic: pituitary: gonadal axis in female fathead minnows (Pimephales promelas) exposed to 17alpha-ethynylestradiol and 17beta-trenbolone. BMC systems biology 5: 63.
- Li Z, Villeneuve DL, Jensen KM, Ankley GT, Watanabe KH. 2011b. A computational model for asynchronous oocyte growth dynamics in a batch-spawning fish. Can J Fish Aquat Sci 68: 1528-1538.
- Magoffin DA. 2005. Ovarian theca cell. The international journal of biochemistry & cell biology 37(7): 1344-1349.
- Mak P, Cruz FD, Chen S. 1999. A yeast screen system for aromatase inhibitors and ligands for androgen receptor: yeast cells transformed with aromatase and androgen receptor. Environmental health perspectives 107(11): 855-860.
- Markov GV, Laudet V. 2011. Origin and evolution of the ligand-binding ability of nuclear receptors. Molecular and cellular endocrinology 334(1-2): 21-30.
- McMaster ME MK, Jardine JJ, Robinson RD, Van Der Kraak GJ. 1995. Protocol for measuring in vitro steroid production by fish gonadal tissue. Canadian Technical Report of Fisheries and Aquatic Sciences 1961 1961: 1-78.
- Miller DH, Ankley GT. 2004. Modeling impacts on populations: fathead minnow (Pimephales promelas) exposure to the endocrine disruptor 17b-trenbolone as a case study. Ecotoxicology and Environmental Safety 59: 1-9.
- Miller DH, Jensen KM, Villeneuve DL, Kahl MD, Makynen EA, Durhan EJ, et al. 2007. Linkage of biochemical responses to population-level effects: a case study with vitellogenin in the fathead minnow (Pimephales promelas). Environ Toxicol Chem 26(3): 521-527.
- Miller DH, Tietge JE, McMaster ME, Munkittrick KR, Xia X, Ankley GT. 2013. Assessment of Status of White Sucker (Catostomus Commersoni) Populations Exposed to Bleached Kraft Pulp Mill Effluent. Environmental toxicology and chemistry / SETAC.
- Miller WL, Strauss JF, 3rd. 1999. Molecular pathology and mechanism of action of the steroidogenic acute regulatory protein, StAR. The Journal of steroid biochemistry and molecular biology 69(1-6): 131-141.
- Miller WL. 1988. Molecular biology of steroid hormone synthesis. Endocrine reviews 9(3): 295-318.
- Murphy CA, Rose KA, Rahman MS, Thomas P. 2009. Testing and applying a fish vitellogenesis model to evaluate laboratory and field biomarkers of endocrine disruption in Atlantic croaker (Micropogonias undulatus) exposed to hypoxia. Environmental toxicology and chemistry / SETAC 28(6): 1288-1303.
- Murphy CA, Rose KA, Thomas P. 2005. Modeling vitellogenesis in female fish exposed to environmental stressors: predicting the effects of endocrine disturbance due to exposure to a PCB mixture and cadmium. Reproductive toxicology 19(3): 395-409.
- Nagahama Y, Yoshikumi M, Yamashita M, Sakai N, Tanaka M. 1993. Molecular endocrinology of oocyte growth and maturation in fish. Fish Physiology and Biochemistry 11: 3-14.
- Navas JM, Segner H. 2006. Vitellogenin synthesis in primary cultures of fish liver cells as endpoint for in vitro screening of the (anti)estrogenic activity of chemical substances. Aquat Toxicol 80(1): 1-22.
- Norris DO. 2007. Vertebrate Endocrinology. Fourth ed. New York: Academic Press.
- Norris JD, Joseph JD, Sherk AB, Juzumiene D, Turnbull PS, Rafferty SW, et al. 2009. Differential presentation of protein interaction surfaces on the androgen receptor defines the pharmacological actions of bound ligands. Chemistry & biology 16(4): 452-460.
- Oakley AE, Clifton DK, Steiner RA. 2009. Kisspeptin signaling in the brain. Endocrine reviews 30(6): 713-743.
- OECD. 2012. Test No. 229: Fish Short Term Reproduction Assay. Paris, France:Organization for Economic Cooperation and Development.
- Olsson P-E, Berg A, von Hofsten J, Grahn B, Hellqvist A, Larsson A, et al. 2005. Molecular cloning and characterization of a nuclear androgen receptor activated by 11-ketotestosterone. Reproductive Biology and Endocrinology 3: 1-17.
- Organization for Economic Cooperation and Development. 2007. Report of Eight 21-day Fish Endocrine Screening Assays With Additional Test Substances for Phase-3 of the OECD Validation Program: Studies with Octylphenol in the Fathead Minnow (Pimephales promelas) and Zebrafish (Danio rerio) and with Sodium Pentachlorophenol and Androstenedione in the Fathead Minnow (Pimephales promelas). Phase-3 OECD 21-day Fish Screening Assay Validation Report Additional Test Substances Studies. Paris, France.
- Pawlowski S, Sauer A, Shears JA, Tyler CR, Braunbeck T. 2004. Androgenic and estrogenic effects of the synthetic androgen 17α-methyltestosterone on sexual development and reproductive performance in the fathead minnow (Pimephales promelas) determined using the gonadal recrudescence assay. Aquat Toxicol 68:277-291.
- Payne AH, Hales DB. 2004. Overview of steroidogenic enzymes in the pathway from cholesterol to active steroid hormones. Endocrine reviews 25(6): 947-970.
- Prat F, Sumpter JP, Tyler CR. 1996. Validation of radioimmunoassays for two salmon gonadotropins (GTH I and GTH II) and their plasma concentrations throughout the reproductivecycle in male and female rainbow trout (Oncorhynchus mykiss). Biology of reproduction 54(6): 1375-1382.
- Prescott J, Coetzee GA. 2006. Molecular chaperones throughout the life cycle of the androgen receptor. Cancer letters 231(1): 12-19.
- Quignot N, Bois FY. 2013. A computational model to predict rat ovarian steroid secretion from in vitro experiments with endocrine disruptors. PloS one 8(1): e53891.
- Schmid T, Gonzalez-Valero J, Rufli H, Dietrich DR. 2002. Determination of vitellogenin kinetics in male fathead minnows (Pimephales promelas). Toxicol Lett 131(1-2): 65-74.
- Schmieder P, Tapper M, Linnum A, Denny J, Kolanczyk R, Johnson R. 2000. Optimization of a precision-cut trout liver tissue slice assay as a screen for vitellogenin induction: comparison of slice incubation techniques. Aquat Toxicol 49(4): 251-268.
- Schultz IR, Orner G, Merdink JL, Skillman A. 2001. Dose-response relationships and pharmacokinetics of vitellogenin in rainbow trout after intravascular administration of 17alpha-ethynylestradiol. Aquatic toxicology 51(3): 305-318.
- Seki M, Fujishima S, Nozaka T, Maeda M, Kobayashi K. 2006. Comparison of response to 17 beta-estradiol and 17 beta-trenbolone among three small fish species. Environmental toxicology and chemistry / SETAC 25(10): 2742-2752.
- Serafimova R, Walker J, Mekenyan O. 2002. Androgen receptor binding affinity of pesticide "active" formulation ingredients. QSAR evaluation by COREPA method. SAR and QSAR in environmental research 13(1): 127-134.
- Shoemaker JE, Gayen K, Garcia-Reyero N, Perkins EJ, Villeneuve DL, Liu L, et al. 2010. Fathead minnow steroidogenesis: in silico analyses reveals tradeoffs between nominal target efficacy and robustness to cross-talk. BMC systems biology 4: 89.
- Skolness SY, Blanksma CA, Cavallin JE, Churchill JJ, Durhan EJ, Jensen KM, et al. 2013. Propiconazole Inhibits Steroidogenesis and Reproduction in the Fathead Minnow (Pimephales promelas). Toxicological sciences : an official journal of the Society of Toxicology 132(2): 284-297.
- Skolness SY, Durhan EJ, Garcia-Reyero N, Jensen KM, Kahl MD, Makynen EA, et al. 2011. Effects of a short-term exposure to the fungicide prochloraz on endocrine function and gene expression in female fathead minnows (Pimephales promelas). Aquat Toxicol 103(3-4): 170-178.
- Sower SA, Freamat M, Kavanaugh SI. 2009. The origins of the vertebrate hypothalamic-pituitary-gonadal (HPG) and hypothalamic-pituitary-thyroid (HPT) endocrine systems: new insights from lampreys. General and comparative endocrinology 161(1): 20-29.
- Sperry TS, Thomas P. 1999. Identification of two nuclear androgen receptors in kelp bass (Paralabrax clathratus) and their binding affinities for xenobiotics: comparison with Atlantic croaker (Micropogonias undulatus) androgen receptors. Biology of reproduction 61(4): 1152-1161.
- Sun L, Wen L, Shao X, Qian H, Jin Y, Liu W, et al. 2010. Screening of chemicals with anti-estrogenic activity using in vitro and in vivo vitellogenin induction responses in zebrafish (Danio rerio). Chemosphere 78(7): 793-799.
- Sun L, Zha J, Spear PA, Wang Z. 2007. Toxicity of the aromatase inhibitor letrozole to Japanese medaka (Oryzias latipes) eggs, larvae and breeding adults. Comp Biochem Physiol C Toxicol Pharmacol 145(4): 533-541.
- Thornton JW. 2001. Evolution of vertebrate steroid receptors from an ancestral estrogen receptor by ligand exploitation and serial genome expansions. Proceedings of the National Academy of Sciences of the United States of America 98(10): 5671-5676.
- Tilley WD, Marcelli M, Wilson JD, McPhaul MJ. 1989. Characterization and expression of a cDNA encoding the human androgen receptor. Proceedings of the National Academy of Sciences of the United States of America 86(1): 327-331.
- Todorov M, Mombelli E, Ait-Aissa S, Mekenyan O. 2011. Androgen receptor binding affinity: a QSAR evaluation. SAR and QSAR in environmental research 22(3): 265-291.
- Trudeau VL, Spanswick D, Fraser EJ, Lariviére K, Crump D, Chiu S, et al. 2000. The role of amino acid neurotransmitters in the regulation of pituitary gonadotropin release in fish. Biochemistry and Cell Biology 78: 241-259.
- Trudeau VL. 1997. Neuroendocrine regulation of gonadotropin II release and gonadal growth in the goldfish, Carassius auratus. Reviews of Reproduction 2: 55-68.
- Tyler C, Sumpter J. 1996. Oocyte growth and development in teleosts. Reviews in Fish Biology and Fisheries 6: 287-318.
- Tyler C, van der Eerden B, Jobling S, Panter G, Sumpter J. 1996. Measurement of vitellogenin, a biomarker for exposure to oestrogenic chemicals, in a wide variety of cyprinid fish. Journal of Comparative Physiology and Biology 166: 418-426.
- van der Burg B, Winter R, Man HY, Vangenechten C, Berckmans P, Weimer M, et al. 2010. Optimization and prevalidation of the in vitro AR CALUX method to test androgenic and antiandrogenic activity of compounds. Reproductive toxicology 30(1): 18-24.
- Villeneuve DL, Ankley GT, Makynen EA, Blake LS, Greene KJ, Higley EB, et al. 2007. Comparison of fathead minnow ovary explant and H295R cell-based steroidogenesis assays for identifying endocrine-active chemicals. Ecotoxicol Environ Saf 68(1): 20-32.
- Villeneuve DL, Breen M, Bencic DC, Cavallin JE, Jensen KM, Makynen EA, et al. 2013. Developing Predictive Approaches to Characterize Adaptive Responses of the Reproductive Endocrine Axis to Aromatase Inhibition: I. Data Generation in a Small Fish Model. Toxicological sciences : an official journal of the Society of Toxicology.
- Villeneuve DL, Mueller ND, Martinovic D, Makynen EA, Kahl MD, Jensen KM, et al. 2009. Direct effects, compensation, and recovery in female fathead minnows exposed to a model aromatase inhibitor. Environ Health Perspect 117(4): 624-631.
- Waller CL, Juma BW, Gray EJ, Kelce WR. 1996. Three-dimensional quantitative structure-activity relationships for androgen receptor ligands. Toxicology and Applied Pharmacolgy 137: 219-227.
- Wilson VS, Bobseine K, Lambright CR, Gray LE. 2002. A novel cell line, MDA-kb2, that stably expresses an androgen- and glucocorticoid-responsive reporter for the detection of hormone receptor agonists and antagonists. Toxicological Sciences 66: 69-81.
- Wilson VS, Cardon MC, Gray LE, Jr., Hartig PC. 2007. Competitive binding comparison of endocrine-disrupting compounds to recombinant androgen receptor from fathead minnow, rainbow trout, and human. Environmental toxicology and chemistry / SETAC 26(9): 1793-1802.
- Wolf JC, Dietrich DR, Friederich U, Caunter J, Brown AR. 2004. Qualitative and quantitative histomorphologic assessment of fathead minnow Pimephales promelas gonads as an endpoint for evaluating endocrine-active compounds: a pilot methodology study. Toxicol Pathol 32(5): 600-612.
- Yaron Z. 1995. Endocrine control of gametogenesis and spawning induction in the carp. Aquaculture 129: 49-73.
- Yin D, He Y, Perera MA, Hong SS, Marhefka C, Stourman N, et al. 2003. Key structural features of nonsteroidal ligands for binding and activation of the androgen receptor. Molecular pharmacology 63(1): 211-223.
- Young JM, McNeilly AS. 2010. Theca: the forgotten cell of the ovarian follicle. Reproduction 140(4): 489-504.
- Zhang X, Hecker M, Tompsett AR, Park JW, Jones PD, Newsted J, et al. 2008. Responses of the medaka HPG axis PCR array and reproduction to prochloraz and ketoconazole. Environ Sci Technol 42(17): 6762-6769.